NR4A2 (nuclear receptor subfamily 4 group A member 2)
Homo sapiens, CollecTRI2

Regulator class: DNA-binding transcription factor
Content: signed links from curated resources and from text mining of abstracts (ExTRI2); counts in brackets are statements of an increase or a decrease

Activated targets (78):
- ACE2 (angiotensin converting enzyme 2): ExTRI2 (6 up, 0 down); PMID 37428471, 10502676
- ADAMTS5 (ADAM metallopeptidase with thrombospondin type 1 motif 5): ExTRI2; PMID 37951197
- AREG (amphiregulin): ExTRI2; PMID 16309552
- ARG1 (arginase 1): ExTRI2; PMID 25953901
- BDNF (brain derived neurotrophic factor): ExTRI2, GEREDB, NTNU Curated (9 up, 0 down); PMID 17506860, 22294685, 23973300, 9224520, 35743300, 32188741, 29476799, 12564761 and 2 more
- BGLAP (bone gamma-carboxyglutamate protein): ExTRI2, TFactS, NTNU Curated (10 up, 0 down); PMID 20100814, 16765661, 15485875, 16741951
- CCL7 (C-C motif chemokine ligand 7): ExTRI2 (2 up, 0 down); PMID 18420193
- CCNA2 (cyclin A2): ExTRI2; PMID 31861329
- CCND1 (cyclin D1): ExTRI2; PMID 19570744
- CDK2 (cyclin dependent kinase 2): ExTRI2; PMID 31861329
- CDK4 (cyclin dependent kinase 4): ExTRI2; PMID 32114387
- CDKN1B (cyclin dependent kinase inhibitor 1B): ExTRI2; PMID 20421523
- CDKN1C (cyclin dependent kinase inhibitor 1C): ExTRI2, GEREDB (2 up, 0 down); PMID 14671317
- CDKN2C (cyclin dependent kinase inhibitor 2C): ExTRI2, NTNU Curated; PMID 21076412
- CHRNA6 (cholinergic receptor nicotinic alpha 6 subunit): ExTRI2; PMID 23213462
- CHRNB3 (cholinergic receptor nicotinic beta 3 subunit): ExTRI2; PMID 23213462
- COL1A1 (collagen type I alpha 1 chain): ExTRI2, GEREDB; PMID 16741951
- CPT1A (carnitine palmitoyltransferase 1A): ExTRI2 (4 up, 0 down); PMID 22310716
- CTNNB1 (catenin beta 1): ExTRI2; PMID 30106181
- CXCL8 (C-X-C motif chemokine ligand 8): ExTRI2, TRRUST, GEREDB, NTNU Curated (6 up, 0 down); PMID 19732956, 16309552, 25199433
- CXCR4 (C-X-C motif chemokine receptor 4): ExTRI2; PMID 24154522
- CYP11B2 (cytochrome P450 family 11 subfamily B member 2): ExTRI2, TFactS, GEREDB (11 up, 0 down); PMID 20100814, 15666793, 14645496, 24333837, 15292355, 28800627, 22214405, 20097716 and 6 more
- DBH (dopamine beta-hydroxylase): ExTRI2; PMID 12694388
- DDC (dopa decarboxylase): ExTRI2, GEREDB (4 up, 0 down); PMID 12915123, 15250046, 16243425, 31317490, 14622207
- DUSP14 (dual specificity phosphatase 14): ExTRI2; PMID 31188636
- DUSP2 (dual specificity phosphatase 2): ExTRI2; PMID 31188636
- EN1 (engrailed homeobox 1): ExTRI2; PMID 17038671
- FABP5 (fatty acid binding protein 5): ExTRI2, NTNU Curated (3 up, 0 down); PMID 19861119
- FGF23 (fibroblast growth factor 23): ExTRI2 (6 up, 1 down); PMID 24940803, 31928110, 26148725, 25427080, 31301888
- FGFR2 (fibroblast growth factor receptor 2): ExTRI2 (2 up, 0 down); PMID 25447275
- FOXP3 (forkhead box P3): ExTRI2, NTNU Curated (8 up, 0 down); PMID 21468021, 23322982, 31664129, 35704583
- GCH1 (GTP cyclohydrolase 1): ExTRI2, GEREDB (6 up, 0 down); PMID 16782508, 17394463
- GFRA1 (GDNF family receptor alpha 1): ExTRI2; PMID 15016073
- GLRX (glutaredoxin): ExTRI2; PMID 27224303
- GPLD1 (glycosylphosphatidylinositol specific phospholipase D1): ExTRI2; PMID 5887402, 31811028
- GRIA1 (glutamate ionotropic receptor AMPA type subunit 1): ExTRI2; PMID 36931707
- HEY2 (hes related family bHLH transcription factor with YRPW motif 2): ExTRI2; PMID 29206299
- HSD3B1 (hydroxy-delta-5-steroid dehydrogenase, 3 beta- and steroid delta-isomerase 1): ExTRI2; PMID 25092869
- IFI27 (interferon alpha inducible protein 27): ExTRI2; PMID 20421523
- IFNG (interferon gamma): ExTRI2 (4 up, 0 down); PMID 18550828, 19721341
- IL17A (interleukin 17A): ExTRI2 (5 up, 0 down); PMID 19721341, 18550828, 31520492
- INF2 (inverted formin 2): ExTRI2; PMID 30267803
- KCNIP4 (potassium voltage-gated channel interacting protein 4): ExTRI2, GOA (2 up, 0 down); PMID 24115276, 17709391
- KIT (KIT proto-oncogene, receptor tyrosine kinase): ExTRI2; PMID 16309552
- KLHL1 (kelch like family member 1): ExTRI2; PMID 19515692
- MAP2 (microtubule associated protein 2): ExTRI2; PMID 26337634
- MMP13 (matrix metallopeptidase 13): ExTRI2, NTNU Curated (5 up, 0 down); PMID 22275273, 37951197
- MUL1 (mitochondrial E3 ubiquitin protein ligase 1): ExTRI2; PMID 33116527
- NEUROG2 (neurogenin 2): ExTRI2; PMID 24172139
- NGF (nerve growth factor): ExTRI2; PMID 18784308
- NRP1 (neuropilin 1): ExTRI2 (3 up, 0 down); PMID 16638018, 31102570
- OCLN (occludin): ExTRI2; PMID 37621064
- PITX3 (paired like homeodomain 3): ExTRI2; PMID 22363463, 32442206
- POMC (proopiomelanocortin): ExTRI2, NTNU Curated (11 up, 0 down); PMID 8994186, 19923853, 15591535, 31102570, 15063754, 26714014, 30995664, 12089357
- PRL (prolactin): ExTRI2 (8 up, 0 down); PMID 32188976, 25717285
- PTPRU (protein tyrosine phosphatase receptor type U): ExTRI2 (2 up, 0 down); PMID 19515692
- PTX3 (pentraxin 3): ExTRI2; PMID 9520484
- RET (ret proto-oncogene): ExTRI2, GEREDB (9 up, 0 down); PMID 20533997, 11749040, 19133164, 23220632, 15016073, 26490873
- SLC17A7 (solute carrier family 17 member 7): ExTRI2; PMID 24904319
- SLC18A2 (solute carrier family 18 member A2): ExTRI2, GEREDB (7 up, 0 down); PMID 12915123, 14622207, 28341570, 16243425, 22483304, 31317490
- SLC22A5 (solute carrier family 22 member 5): ExTRI2, NTNU Curated (2 up, 0 down); PMID 22212555
- SLC6A3 (solute carrier family 6 member 3): ExTRI2, TRRUST, TFactS, GEREDB, NTNU Curated (13 up, 0 down); PMID 19494806, 20100814, 20533997, 18784308, 11238740, 11959923, 28743636, 28341570 and 11 more
- SPP1 (secreted phosphoprotein 1): ExTRI2, TFactS (13 up, 1 down); PMID 14988426, 33742120, 23322982, 31102570, 19549529, 34712330, 17543277
- SPRY1 (sprouty RTK signaling antagonist 1): ExTRI2; PMID 36281860
- SQLE (squalene epoxidase): ExTRI2; PMID 36649564
- ST6GAL1 (ST6 beta-galactoside alpha-2,6-sialyltransferase 1): ExTRI2 (3 up, 0 down); PMID 34157397
- SYNGR3 (synaptogyrin 3): ExTRI2 (2 up, 0 down); PMID 35409005
- TH (tyrosine hydroxylase): ExTRI2, TFactS, GEREDB, NTNU Curated (54 up, 6 down); PMID 20100814, 20533997, 10800925, 12694388, 22066143, 23977047, 4227884, 10924322 and 45 more
- TJP1 (tight junction protein 1): ExTRI2; PMID 37621064
- TMPRSS2 (transmembrane serine protease 2): ExTRI2 (4 up, 0 down); PMID 37428471, 10502676
- TNC (tenascin C): ExTRI2; PMID 17038671
- TNFSF10 (TNF superfamily member 10): GEREDB; PMID 19074857
- TXK (TXK tyrosine kinase): ExTRI2; PMID 15016073
- TYRP1 (tyrosinase related protein 1): ExTRI2 (4 up, 0 down); PMID 23416839, 25240771
- VCAM1 (vascular cell adhesion molecule 1): ExTRI2; PMID 29870816
- VEGFA (vascular endothelial growth factor A): ExTRI2; PMID 23933487, 29410288, 33742120
- VIP (vasoactive intestinal peptide): ExTRI2, NTNU Curated (6 up, 0 down); PMID 22748824, 16999955, 31102570, 22405837, 19526279
- WNT6 (Wnt family member 6): ExTRI2; PMID 34033814

Repressed targets (55):
- GATA3 (GATA binding protein 3): ExTRI2; PMID 29541411
- GDNF (glial cell derived neurotrophic factor): ExTRI2 (1 up, 1 down); PMID 28585189, 36089218
- BAX (BCL2 associated X, apoptosis regulator): ExTRI2, GEREDB (1 up, 3 down); PMID 19671681, 29531824, 35365988
- CAMK2D (calcium/calmodulin dependent protein kinase II delta): ExTRI2; PMID 36948326
- AXIN2 (axin 2): ExTRI2, NTNU Curated (0 up, 2 down); PMID 21362399
- SNCA (synuclein alpha): ExTRI2, GOA, GEREDB (1 up, 1 down); PMID 24115276, 18463503, 37088155, 12564761
- NEDD9 (neural precursor cell expressed, developmentally down-regulated 9): ExTRI2; PMID 18282814
- CCL3 (C-C motif chemokine ligand 3): GEREDB; PMID 16873729
- MMP9 (matrix metallopeptidase 9): ExTRI2, GEREDB (0 up, 2 down); PMID 17283078, 25809189
- TNNI3 (troponin I3, cardiac type): ExTRI2; PMID 36281860
- PARP1 (poly(ADP-ribose) polymerase 1): ExTRI2; PMID 25625556, 18579122
- ALPP (alkaline phosphatase, placental): ExTRI2; PMID 34712330
- CD74 (CD74 molecule): ExTRI2; PMID 36926730
- TNF (tumor necrosis factor): ExTRI2 (1 up, 5 down); PMID 29209166, 20421523, 35365988, 29634982, 25451590, 36089218
- NOS1 (nitric oxide synthase 1): ExTRI2 (0 up, 2 down); PMID 16126911
- IL4 (interleukin 4): ExTRI2; PMID 29541411
- NOS2 (nitric oxide synthase 2): ExTRI2 (2 up, 2 down); PMID 32188741, 23409108, 25858541, 35773404
- NLRP3 (NLR family pyrin domain containing 3): ExTRI2 (0 up, 2 down); PMID 37990334, 32461025
- CDKN1A (cyclin dependent kinase inhibitor 1A): ExTRI2 (0 up, 7 down); PMID 27553040, 28423575
- POU5F1 (POU class 5 homeobox 1): ExTRI2; PMID 26337634
- HES5 (hes family bHLH transcription factor 5): ExTRI2; PMID 29206299
- DUSP1 (dual specificity phosphatase 1): ExTRI2, NTNU Curated (0 up, 3 down); PMID 20829434
- IL1B (interleukin 1 beta): ExTRI2 (0 up, 5 down); PMID 20421523, 35365988, 37990334, 36089218, 16873729
- MIR652 (microRNA 652): ExTRI2 (0 up, 2 down); PMID 33116527
- APP (amyloid beta precursor protein): ExTRI2; PMID 30515963
- MMP1 (matrix metallopeptidase 1): ExTRI2, TRRUST, GEREDB, NTNU Curated (1 up, 6 down); PMID 17283078, 37951197
- IL6 (interleukin 6): ExTRI2, GEREDB (2 up, 4 down); PMID 16873729, 38066638, 25199433, 25858541, 34633810, 36089218
- IL2 (interleukin 2): ExTRI2; PMID 21468021
- TP53 (tumor protein p53): ExTRI2 (1 up, 4 down); PMID 29531824, 19671681, 18579122, 36410408, 16126911
- THBS1 (thrombospondin 1): ExTRI2, NTNU Curated (0 up, 3 down); PMID 23933487
- CASP3 (caspase 3): ExTRI2 (0 up, 2 down); PMID 18579122, 16126911
- CCL2 (C-C motif chemokine ligand 2): ExTRI2, GEREDB (3 up, 8 down); PMID 16873729, 27940361, 31287373, 38066638, 20421523, 18420193, 25858541
- AKT1 (AKT serine/threonine kinase 1): ExTRI2; PMID 31188636
- CALB1 (calbindin 1): ExTRI2; PMID 19692620
- SIRT1 (sirtuin 1): ExTRI2 (0 up, 2 down); PMID 23977047, 4227884
- CNR1 (cannabinoid receptor 1): ExTRI2; PMID 5887402, 31811028
- MIR34A (microRNA 34a): ExTRI2; PMID 27121375
- IL10 (interleukin 10): ExTRI2 (1 up, 1 down); PMID 37651006, 31520492
- PGF (placental growth factor): ExTRI2; PMID 34667209
- IFNB1 (interferon beta 1): ExTRI2; PMID 38066638
- PTGS2 (prostaglandin-endoperoxide synthase 2): ExTRI2; PMID 29870816
- MMP3 (matrix metallopeptidase 3): GEREDB; PMID 17283078
- TP63 (tumor protein p63): ExTRI2 (0 up, 2 down); PMID 27471554, 28423575
- IL13 (interleukin 13): ExTRI2; PMID 29541411
- CYP19A1 (cytochrome P450 family 19 subfamily A member 1): ExTRI2, GEREDB (2 up, 6 down); PMID 15486232, 19969081, 26282993, 16002539, 14736734
- HDAC11 (histone deacetylase 11): ExTRI2 (0 up, 2 down); PMID 36281860
- GFAP (glial fibrillary acidic protein): ExTRI2; PMID 26337634
- STAR (steroidogenic acute regulatory protein): ExTRI2; PMID 16002539, 19221003
- NFKBIA (NFKB inhibitor alpha): ExTRI2; PMID 29206299
- MMP2 (matrix metallopeptidase 2): ExTRI2; PMID 25809189
- BCL2 (BCL2 apoptosis regulator): ExTRI2 (1 up, 2 down); PMID 35365988, 18579122, 16126911
- CCL20 (C-C motif chemokine ligand 20): ExTRI2 (1 up, 1 down); PMID 26150530, 28167941
- CCR5 (C-C motif chemokine receptor 5): ExTRI2 (0 up, 3 down); PMID 34774582
- MIR145 (microRNA 145): ExTRI2; PMID 30304349
- HES1 (hes family bHLH transcription factor 1): ExTRI2; PMID 29206299

Targets with no sign in the literature, given a positive sign by the database's default rules (32):
- GATAD2A (GATA zinc finger domain containing 2A): ExTRI2; PMID 31811028
- CRH (corticotropin releasing hormone): ExTRI2, TRRUST; PMID 11315917
- SLC28A1 (solute carrier family 28 member 1): ExTRI2; PMID 31811028
- SYN2 (synapsin II): ExTRI2; PMID 28533388
- NR4A1 (nuclear receptor subfamily 4 group A member 1): ExTRI2; PMID 21932041
- RASGRP1 (RAS guanyl releasing protein 1): ExTRI2; PMID 32612143
- FASLG (Fas ligand): ExTRI2; PMID 12074581
- TYRO3 (TYRO3 protein tyrosine kinase): ExTRI2; PMID 11749040, 26490873
- DLK1 (delta like non-canonical Notch ligand 1): ExTRI2; PMID 19515692
- OSR1 (odd-skipped related transcription factor 1): ExTRI2; PMID 31811028
- ATG12 (autophagy related 12): ExTRI2; PMID 35582016
- RSPO2 (R-spondin 2): ExTRI2; PMID 24066094
- UCHL1 (ubiquitin C-terminal hydrolase L1): ExTRI2; PMID 25883552
- CHIT1 (chitinase 1): ExTRI2; PMID 31811028
- CALB2 (calbindin 2): ExTRI2; PMID 24066094
- BTG4 (BTG anti-proliferation factor 4): ExTRI2; PMID 31811028
- MAOA (monoamine oxidase A): ExTRI2; PMID 28341570
- APOM (apolipoprotein M): TRRUST; PMID 17977826
- SYN1 (synapsin I): ExTRI2; PMID 28533388
- PBX1 (PBX homeobox 1): ExTRI2; PMID 24066094
- CRHR1 (corticotropin releasing hormone receptor 1): ExTRI2; PMID 20233629
- ALDH1A1 (aldehyde dehydrogenase 1 family member A1): ExTRI2; PMID 10585298
- DRD2 (dopamine receptor D2): ExTRI2; PMID 31811028, 5887402
- CCK (cholecystokinin): ExTRI2; PMID 11225518
- CYP21A2 (cytochrome P450 family 21 subfamily A member 2): GEREDB; PMID 7623827
- RELB (RELB proto-oncogene, NF-kB subunit): ExTRI2; PMID 28167941
- POU4F1 (POU class 4 homeobox 1): ExTRI2; PMID 24066094
- PITX2 (paired like homeodomain 2): ExTRI2; PMID 24066094
- ATG7 (autophagy related 7): ExTRI2; PMID 35582016
- CYP11A1 (cytochrome P450 family 11 subfamily A member 1): ExTRI2; PMID 19221003
- INS (insulin): ExTRI2; PMID 22301783
- YAP1 (Yes1 associated transcriptional regulator): ExTRI2; PMID 30267803
